Iminoerythrose 4-phosphate (cpd08994) in ModelSEED biochemistry

formula C4H9NO6P, charge -1, mass 199.0; SMILES [NH2+]=C[C@H](O)[C@H](O)COP(=O)([O-])[O-]; InChIKey PXPUXFCEGUOIKX-IUYQGCFVSA-M

Synonyms: 1-deoxy-1-imino-D-erythrose 4-phosphate; Imino-D-erythrose 4-phosphate; imino-D-erythrose 4-phosphate

KEGG C12215; MetaCyc CPD-10227

Formed in:
- ribose-5-phosphate + Aminofructose 6-phosphate => Sedoheptulose7-phosphate + Iminoerythrose 4-phosphate (rxn04443, EC 2.2.1.1)
- Aminofructose 6-phosphate + alpha-D-Ribose 5-phosphate => Sedoheptulose7-phosphate + Iminoerythrose 4-phosphate (rxn15630, EC 2.2.1.1)
Consumed in:
- H2O + Phosphoenolpyruvate + Iminoerythrose 4-phosphate <=> Phosphate + AminoDAHP (rxn04444)